Pathway figure: Chemoprevention of Head and Neck Squamous Cell Carcinoma through Inhibition of NFKB Signaling
Paper: Chemoprevention of Head and Neck Squamous Cell Carcinoma through Inhibition of NF-κB Signaling. Robert Vander Broek, et al. Oral Oncol. ;50(10):930-941. PMC4002662, F1
Text mining of the figure suggests these Homo sapiens genes: EGFR, LTB, TRAF2, TRAF6, TRAF5, TRAF1, PTEN, TRAF3, MTOR, RELA, RELB

Caption: In carcinogen-associated HNSCC, chronic exposure to reactive oxygen species and repeated DNA damage lead to NF-κB activation. Activation can also occur via aberrant signaling through cytokine and growth factor receptors, such as TNFR, TLR, and EGFR, or activation by intermediate kinases, such as IKKs, PI3K/Akt, and MAPKs. In the pathogen-associated subset of HNSCC, the HPV E6 protein induces degradation of the p53 tumor suppressor protein and activates NF-κB via interactions with proteins containing PDZ domains. The EBV LMP1 protein activates the canonical NF-κB pathway by TRAF6-mediated IκBα phosphorylation and the alternative pathway by inducing processing of p100 to p52. Activation of the canonical pathway by TNF family members or other cytokine receptors, such as TLR, causes phosphorylation of IκB by an IKKα/IKKβ/IKKγ complex, leading to ubiquitination and proteasomal degradation of IκB. p105 is processed to p50, and p50/RelA or p50/cRel heterodimers translocate to the nucleus and bind to promoters to regulate gene expression. The alternative pathway is activated by CD40L, BAFF, and LTβ, and involves signaling through TRAF3/6 complex and NIK to IKKα/IKKα homodimers, which activate processing of p100 into p52. Subsequently, p52/RelB heterodimers translocate to the nucleus and act as a transcription factor. Both pathways cooperatively regulate a variety of processes such as proliferation, apoptosis, migration, inflammation, and angiogenesis. Abbreviations: EGFR= epidermal growth factor receptor, GFRs= growth factor receptors, TNFR=tumor necrosis factor receptor, TLR= toll like receptor, PTEN= phosphatase and tensin homolog, PI3-K= phosphatidylinositol 3-kinase, MAPK= mitogen activated protein kinase, ROS= reactive oxygen species, IKK= IκB kinase, IκB= inhibitor of κB, HPV= human papillomavirus, EBV= Epstein-Barr virus, LTβ= lymphotoxin β, TRAF= TNFR associated factor, BAFF= B-cell activating factor, NIK= NF-κB inducing kinase.
